Category: tight junction
Organism: Homo sapiens
Source: GO Intercell, mainclass

Members (138):
ACTB, ADCYAP1R1, AFDN, AMOT, AMOTL1, AMOTL2, ANK3, AOC1, APC, ARHGAP17, ARHGEF2, ASH1L, C1QTNF5, CCDC85C, CCND1, CDH5, CDK4, CGN, CGNL1, CLDN1, CLDN10, CLDN11, CLDN12, CLDN14, CLDN15, CLDN16, CLDN17, CLDN18, CLDN19, CLDN2, CLDN20, CLDN22, CLDN23, CLDN24, CLDN25, CLDN3, CLDN34, CLDN4, CLDN5, CLDN6, CLDN7, CLDN8, CLDN9, CLDND1, CLMP, CRB3, CTNNB1, CXADR, CYTH1, CYTH2
CYTH3, DLG1, DLG3, DSG3, ECT2, EPB41L4B, EPCAM, EPHA2, EPPK1, ESAM, F11R, FRMD4A, FRMD4B, FRMPD2, FZD5, GJA1, IGSF5, ILDR1, ILDR2, JAM2, JAM3, JAML, LIN7A, LIN7B, LIN7C, LSR, LUZP1, MAGI1, MAGI2, MAGI3, MAP3K1, MAPK15, MARVELD2, MARVELD3, MICALL2, MPDZ, MPP7, MTDH, MXRA8, NHS, NPHP1, NPHP4, OCEL1, OCLN, PALS1, PARD3, PARD3B, PARD6A, PARD6B, PARD6G
PATJ, PDCD6IP, PLXDC1, PMP22, POF1B, POPDC1, PRKCI, PRKCZ, RAB13, RAP2B, RAP2C, RAPGEF2, RIGI, RPGRIP1L, SAPCD2, SH3BP1, SHROOM2, SIPA1L3, STRN, SYMPK, SYNPO, TBCD, TGFBR1, TJAP1, TJP1, TJP2, TJP3, TMEM114, TRAF4, UBN1, USP53, VAPA, VASP, WNK3, WNK4, WWTR1, YAP1, YBX3